Pictorial representation of altered GABA receptor signaling due to PCP-SI treatment
Down-Regulation of Hippocampal Genes Regulating Dopaminergic, GABAergic, and Glutamatergic Function Following Combined Neonatal Phencyclidine and Post-Weaning Social Isolation of Rats as a Neurodevelopmental Model for Schizophrenia. Philip LR Gaskin, et al. Int J Neuropsychopharmacol. 2016 Nov;19(11):pyw062. PMC5137279, Figure 4

Pictorial representation of altered GABA receptor signaling due to PCP-SI treatment. The proteins highlighted (filled circle over-written with name as text) correspond with mRNA levels found to be differentially expressed in PCP-SI rats following microarray analysis, all of which were identified as being down-regulated (see ). Figure generated using Ingenuity Pathway Analysis (IPA, Ingenuity Systems Inc., QIAGEN). PCP-SI, phencyclidine-treated pups housed alone in social isolation.

Possible Homo sapiens genes, matched automatically to the figure's text: ABAT, ALDH9A1, SLC32A1, ALDH6A1, CP, GPHN, GABARAP, DNM1, UBQLN1, NSF
